Regulon: NAI1 regulon
Species: Arabidopsis thaliana
Database: ATRM (Arabidopsis Transcriptional Regulatory Map)
Regulator gene: AT2G22770, basic helix-loop-helix (bHLH) DNA-binding superfamily protein

Activated targets (6):
- JAL22 (AT2G39310), jacalin-related lectin 22: PMID 18780803, 18467340
- JAL23 (AT2G39330), jacalin-related lectin 23: PMID 18780803, 18467340
- PYK10 (AT3G09260), Glycosyl hydrolase superfamily protein: PMID 18248598, 15155889, 18780803
- NAI2 (AT3G15950), DNA topoisomerase-like protein: PMID 18780803
- JAL30 (AT3G16420), pinoid-binding protein 1: PMID 15155889, 18780803
- JAL31 (AT3G16430), jacalin-related lectin 31: PMID 18780803, 18467340
